plcd4a (ZFIN:ZDB-GENE-050208-654)
Organism: Danio rerio
Type: Gene Ontology causal activity model

Annotated activities:
- plcd4a has GTPase activator activity [PMID 28463110]
- plcd4a has GTPase binding; input sec14l8 [PMID 28463110]
- plcd4a has GTPase regulator activity [PMID 28463110]
- plcd4a acts causally upstream of or within Wnt signaling pathway, calcium modulating pathway [PMID 28463110]
- plcd4a acts causally upstream of or within positive regulation of epiboly involved in gastrulation with mouth forming second [PMID 28463110]
- plcd4a acts causally upstream of or within regulation of convergent extension involved in axis elongation [PMID 28463110]
- plcd4a has protein binding; input sec14l8 [PMID 28463110]
Other statements:
- plcd4a (located in plasma membrane) [PMID 28463110]